Pathway figure: Ubiquitin-mediated proteolysis at the central stage of the NFKB
Paper: Ubiquitination and Degradation of the Inhibitors of NF-κB. Naama Kanarek, et al. Cold Spring Harb Perspect Biol. 2010 Feb;2(2):a000166. PMC2828279, F2
Text mining of the figure suggests these Homo sapiens genes: TNFRSF1A, BTRC, NFKBIE, NFKBIA, NFKBIB, NFKB1

Caption: Ubiquitin-mediated proteolysis at the central stage of the NF-κB. Many regulatory steps in the NF-κB pathway involve ubiquitin-regulated proteolysis. In resting cells (right panel), basal level processing of the NF-κB1 precursor p105 to p50, mediated by a yet unidentified E3(s) (E3x), is the major proteolytic event. The processing product p50 associates with p65 to generate the NF-κB heterodimer, maintained inactive in the cytosol through association with an inhibitor: one of the “professional IκBs” or an NF-κB precursor (both p105 and p100). On cell stimulation (left panel), TNFα and LTα/β signal-mediated degradation of the IκBs and processing NF-κB2 (p100) to the mature p52 subunit, respectively, are the key proteolytic steps. All these ubiquitin-proteolysis events are controlled by a single E3 ubiquitin ligase, β-TrCP. A prerequisite for β-TrCP-induced ubiquitination is phosphorylation of its target proteins, mediated by IKK (not shown). Following IκB degradation, NF-κB accumulates in the nucleus and is free to induce transcriptional activation. Another major feature of the NF-κB pathways is the negative feedback control (red lines) by which first the newly transcribed IκBα and then the NF-κB precursors function to shorten signal duration by inhibiting NF-κB-controlled transcription. Pairing IκBα transcription and resynthesis to its rapid degradation shapes an oscillatory NF-κB response, which might have a particular regulatory significance, yet to be discovered. IκBε transcription by NF-κB function to reduce the oscillatory magnitude of the response and stabilize it during longer stimulations.
